# RPS6KC1
Type: protein
Organism: Homo sapiens
Identifier: Q96S38
Protein name: Inactive ribosomal protein S6 kinase delta-1

Curated causal relations that act on it:
- PIP3 (small molecule) up-regulates the quantity of RPS6KC1 by binding.
  Evidence (PMID 12077123; Chlorocebus aethiops, COS-7 cell; In vitro protein kinase assay showing that RPK118 has no protein kinase activity.): We have shown here that a newly identified protein, RPK118, can bind to and co-localize with SPHK1 in COS7-cells. As shown in Fig.8, RPK118 exhibited specific binding to PtdIns (3)P compared with other phosphoinositides. RPK118 Interacts Specifically with Phosphatidylinositol 3-Phosphate (PtdIns (3)P) through Its PX Domain. In vitro protein kinase assay showing that RPK118 has no protein kinase activity.